# 1,5-anhydro-D-fructose reductase (1,5-anhydro-D-mannitol-forming)
EC 1.1.1.292
Class: Oxidoreductases > Acting on the CH-OH group of donors > With NAD+ or NADP+ as acceptor
Systematic name: 1,5-anhydro-D-mannitol:NADP+ oxidoreductase
Also called: 1,5-anhydro-D-fructose reductase (ambiguous); AFR (ambiguous)

Reaction:
* 1,5-anhydro-D-mannitol + NADP+ = 1,5-anhydro-D-fructose + NADPH + H+

Reactions in KEGG:
* 1,5-Anhydro-D-mannitol + NADP+ <=> 1,5-Anhydro-D-fructose + NADPH + H+ (R08194)

Substrates:
* 1,5-anhydro-D-mannitol; NADP+

Products:
* 1,5-anhydro-D-fructose; NADPH; H+

Comment:
* This enzyme is present in some but not all Rhizobium species and belongs in the GFO/IDH/MocA protein family [2]. This enzyme differs from hepatic 1,5-anhydro-D-fructose reductase, which yields 1,5-anhydro-D-glucitol as the product (see EC 1.1.1.263). In Sinorhizobium morelense, the product of the reaction, 1,5-anhydro-D-mannitol, can be further metabolized to D-mannose [1]. The enzyme also reduces 1,5-anhydro-D-erythro-hexo-2,3-diulose and 2-ketoaldoses (called osones), such as D-glucosone (D-arabino-hexos-2-ulose) and 6-deoxy-D-glucosone. It does not reduce common aldoses and ketoses, or non-sugar aldehydes and ketones [1].

Orthologs:
* 1,5-anhydro-D-fructose reductase (1,5-anhydro-D-mannitol-forming) (afr, K19181)

History:
* EC 1.1.1.292 created 2007

References:
* Kuhn A et al. Catabolism of 1,5-anhydro-D-fructose in Sinorhizobium morelense S-30.7.5: discovery, characterization, and overexpression of a new 1,5-anhydro-D-fructose reductase and its application in sugar analysis and rare sugar synthesis. Appl Environ Microbiol 72:1248-57 (2006) PMID:16461673
* Dambe TR et al. Crystal structure of NADP(H)-dependent 1,5-anhydro-D-fructose reductase from Sinorhizobium morelense at 2.2 A resolution: construction of a NADH-accepting mutant and its application in rare sugar synthesis. Biochemistry 45:10030-42 (2006) PMID:16906761
